# Estrone sodium sulfate
KEGG drug D00312
Also called: Sodium estrone sulfate

[Properties]
  Formula: C18H21O5S. Na
  Exact mass: 372.1007
  Mol weight: 372.41

[Efficacy]
  Replenisher (estrogen), Estrogen receptor agonist

[Targets]
  NR3A (ESR)

[Pathways of the targets]
  Estrogen signaling pathway (hsa04915)

[Metabolism]
  Enzyme: CYP3A4

[Class]
  Hormonal agent
  DG01986  Estrogen
  DG01584  Estrogen receptor agonist
  Metabolizing enzyme substrate
  DG01633  CYP3A/CYP3A4 substrate
  DG02913  CYP3A4 substrate

[Classification]
  Anatomical Therapeutic Chemical (ATC) classification > G GENITO URINARY SYSTEM AND SEX HORMONES > G03 SEX HORMONES AND MODULATORS OF THE GENITAL SYSTEM > G03C ESTROGENS > G03CA Natural and semisynthetic estrogens, plain > G03CA07 Estrone
  Anatomical Therapeutic Chemical (ATC) classification > G GENITO URINARY SYSTEM AND SEX HORMONES > G03 SEX HORMONES AND MODULATORS OF THE GENITAL SYSTEM > G03C ESTROGENS > G03CC Estrogens, combinations with other drugs > G03CC04 Estrone
  Drug groups > Hormonal agent > DG01986  Estrogen > DG00464  Estrone
  Drug groups > Hormonal agent > DG01584  Estrogen receptor agonist > DG00464  Estrone
  Drug groups > Metabolizing enzyme substrate > DG01633  CYP3A/CYP3A4 substrate > DG02913  CYP3A4 substrate > DG00464  Estrone
  Target-based classification of drugs > Nuclear receptors > Estrogen like receptors > Estrogen receptor > NR3A (ESR)
  Drug metabolizing enzymes and transporters [br08309.html] > Drug metabolizing enzymes

[Comment]
  Component of Estrogens, conjugated
  ATC code: G03CA07 G03CC04
  Chemical structure group: DG00464
  Product (mixture): D04070<JP/US>

[Cross-references]
  CAS: 438-67-5
  PubChem: 7847378
  LigandBox: D00312
  NIKKAJI: J5.740A
